Pathway figure: A Systems Biology View of Responses to Lignin Biosynthesis Perturbations in Arabidopsis
Paper: A Systems Biology View of Responses to Lignin Biosynthesis Perturbations in Arabidopsis. Ruben Vanholme, et al. Plant Cell. 2012 Sep;24(9):3506-3529. PMC3480285, F5
Automatic matches of the figure's words to Homo sapiens gene names (unchecked): CS, LAT, CCR3, COMT, CCR1, ACD

Caption: Metabolic Shifts in Phenolic Metabolism as a Result of a Mutation in the Lignin Biosynthetic Pathway.The relative increase and decrease of transcript and metabolite abundances in each of the mutants compared with WT24cm was mapped manually on the pathway as discrete features. Differences in metabolites are indicated via round-angled boxes, where red represents a significant increase and blue a significant decrease in abundance. Differences in transcript abundance are indicated with right-angled, framed boxes: significant increases and decreases are visualized via red and blue boxes with solid borders, respectively, whereas tendencies [log2(abundance in the sample/abundance in WT24cm)<−0.3 or >0.3] are visualized via boxes with a pale fill and dashed-line borders. Metabolites that were below detection limit are given in gray. The effects in the ccr1 and comt mutants are in (A) and (B), as indicated. The metabolic shifts in phenolic metabolism of pal1, pal2, c4h, 4cl1, 4cl2, ccoaomt1, f5h1, cad6, and the wild-type developmental stages are given in Supplemental Figure 5 online. For abbreviations, see .
